Relations of Homo sapiens LINC02009 in Comparative Toxicogenomics Database, through Pathway Commons

LINC02009 is affected by S-(1,2-dichlorovinyl)-L-cysteine [PMID 35811015]; benzo[a]pyrene [PMID 30157460]; lipopolysaccharide [PMID 35811015].